Ortholog: NAD+-dependent farnesol dehydrogenase
KEGG ortholog K15891
Symbol: FLDH
EC: 1.1.1.354

Reactions catalysed
  (2E,6E)-Farnesol + NAD+ <=> 2-trans,6-trans-Farnesal + NADH + H+ (R10412)

Pathways
  Terpenoid backbone biosynthesis (map00900)
  Sesquiterpenoid and triterpenoid biosynthesis (map00909)
  Biosynthesis of secondary metabolites (map01110)

Functional classification
  Enzymes > 1. Oxidoreductases > 1.1  Acting on the CH-OH group of donors > 1.1.1  With NAD+ or NADP+ as acceptor > 1.1.1.354  farnesol dehydrogenase (NAD+)

Genes in model organisms
  Arabidopsis thaliana (thale cress): FLDH
  Oryza sativa japonica (Japanese rice): 9269735, 9272175

References
  Bhandari J et al. Identification of a novel abscisic acid-regulated farnesol dehydrogenase from Arabidopsis. Plant Physiol 154:1116-27 (2010) doi:10.1104/pp.110.157784
